Automatic matches of the figure's words to Homo sapiens gene names (unchecked): TNF, IL18, IL6

Caption: Pharmacological inhibition of de novo ceramide synthesis prevents high fat diet (HFD) induced NASH. (A) Simplified schematic of ceramide de novo synthesis pathway, demonstrating the target of Myriocin (in red). (B) Graphical summary of the beneficial effects of Myriocin treatment in HFD-fed Sprague-Dawley rats. HFD-induced NAFLD related effects are shown in black with the beneficial effects of Myriocin treatments shown with red lines. Figure was created with BioRender.com.
Paper: Too Much of a Good Thing? An Evolutionary Theory to Explain the Role of Ceramides in NAFLD. Annelise M. Poss, et al. Front Endocrinol (Lausanne). 2020;11:505. PMC7411076, F2
Pathway figure: Pharmacological inhibition of de novo ceramide synthesis prevents high fat diet (HFD) induced NASH
